Complex: Cytoplasmic dynein complex
Organism: Saccharomyces cerevisiae S288C
Complex Portal accession: CPX-1178

A microtubule minus end-directed motor complex involved in positioning the mitotic spindle during cell division. Yeast undergoes a closed mitosis, and therefore the nucleus and its mitotic spindle must be positioned across the junction between the mother and bud, termed the bud neck, to provide a set of chromosomes to the daughter cell. Dynein anchors to the bud end and becomes activated, allowing force generation between the microtubule and the cortex. The microtubule is pulled to slide along the cortex, causing the spindle to move into the mother-bud neck .Chemical transitions (ATP binding, ATP hydrolysis and the release of inorganic phosphate (Pi) and ADP) are coupled to structural changes in the motor, whilst conversely, mechanical events (such as microtubule binding) can influence the rate of chemical transitions.

Properties: The dynein complex consists of a dimer heavy chains and a number of intermediate and light chains. The dynein heavy chain contains an N-terminal dimerization/cargo-binding domain and a C-terminal motor domain consisting of a hexameric array of AAA+ ATPase domains. The extended tail of the heavy chain binds to the intermediate (PAC11), light intermediate (DYN3) and light chain (DYN2) subunits. DYN3 appears to be specifically involved in the transfer of dynein from microtubule ends to cortical binding sites, and released from the complex following this transfer. DYN2/PAC11 binding potentiate dynein heavy chain dimerization and concomitant motor processivity.

Gene Ontology: ATPase activity (GO:0016887); cytoplasmic dynein complex (GO:0005868); ATP-dependent microtubule motor activity, minus-end-directed (GO:0008569); establishment of mitotic spindle orientation (GO:0000132); ATP binding (GO:0005524); establishment of mitotic spindle localization (GO:0040001); cytoplasm (GO:0005737)

Components:
DYN1 (Dynein heavy chain, cytoplasmic, UniProt P36022), 2 copies
PAC11 (WD repeat-containing protein PAC11, UniProt P40960), 2 copies
DYN2 (Dynein light chain 1, cytoplasmic, UniProt Q02647), 2 copies
DYN3 (Cytoplasmic dynein intermediate light chain DYN3, UniProt Q04949)

PDB structures: 4ht6
Evidence: biological system reconstruction evidence based on inference from background scientific knowledge used in manual assertion (ECO:0005547)
References: PMID 24064538